# molybdenum cofactor cytidylyltransferase
KEGG ortholog K07141
Symbol: mocA
EC: 2.7.7.76

Reactions catalysed:
- Molybdoenzyme molybdenum cofactor + CTP <=> Cytidylyl molybdenum cofactor + Diphosphate (R11582)

Pathways:
- Folate biosynthesis (map00790)
- Metabolic pathways (map01100)

Functional classification:
- Enzymes > 2. Transferases > 2.7  Transferring phosphorus-containing groups > 2.7.7  Nucleotidyltransferases > 2.7.7.76  molybdenum cofactor cytidylyltransferase

Genes in model organisms:
- Escherichia coli K-12 MG1655: mocA
- Mycobacterium tuberculosis H37Rv: Rv0345, Rv0371c

Cross-references:
- COG: COG2068
- GO: 0061602

References:
- Neumann M et al. MocA is a specific cytidylyltransferase involved in molybdopterin cytosine dinucleotide biosynthesis in Escherichia coli. J Biol Chem 284:21891-8 (2009) PMID:19542235
